# E2F4+HDAC1+RBL2+SIN3B+SUV39H1+TFDP2
Organism: Homo sapiens
Identifier: complex of O43463_O75182_Q08999_Q13547_Q14188_Q16254

Regulation collected from pathway and interaction resources:
1. CCND1+CDK4+CDKN1A complex activates E2F4+HDAC1+RBL2+SIN3B+SUV39H1+TFDP2 [SPIKE; PMID 18319725]
2. CCND1+CDK4+CDKN1B complex activates E2F4+HDAC1+RBL2+SIN3B+SUV39H1+TFDP2 [SPIKE; PMID 18319725]
3. CCND1+CDK6+CDKN1A complex activates E2F4+HDAC1+RBL2+SIN3B+SUV39H1+TFDP2 [SPIKE; PMID 18319725]
4. CCND1+CDK6+CDKN1B complex activates E2F4+HDAC1+RBL2+SIN3B+SUV39H1+TFDP2 [SPIKE; PMID 18319725]